A drug

Properties
  Formula: C28H29F2N3O
  Exact mass: 461.2279
  Mol weight: 461.54

Efficacy
  Antipsychotic, Dopamine receptor antagonist

Diseases
  Tourette’s disorder

Targets
  DRD2
  ADRA2A

Pathways of the targets
  Neuroactive ligand-receptor interaction (hsa04080)
  Dopaminergic synapse (hsa04728)

Metabolism
  Enzyme: CYP3A4; CYP2D6

Class
  Metabolizing enzyme substrate
  DG01644  CYP2D6 substrate
  DG01633  CYP3A/CYP3A4 substrate
  DG02913  CYP3A4 substrate

This drug is Pimozide (JP18/USP/INN).
KEGG drug D00560
Also called: Orap (TN)

Classification
  Anatomical Therapeutic Chemical (ATC) classification > N NERVOUS SYSTEM > N05 PSYCHOLEPTICS > N05A ANTIPSYCHOTICS > N05AG Diphenylbutylpiperidine derivatives > N05AG02 Pimozide
  USP drug classification > Antipsychotics > 1st Generation/Typical > Pimozide
  Drug groups > Metabolizing enzyme substrate > DG01644  CYP2D6 substrate
  Drug groups > Metabolizing enzyme substrate > DG01633  CYP3A/CYP3A4 substrate > DG02913  CYP3A4 substrate
  Target-based classification of drugs > G Protein-coupled receptors > Rhodopsin family > Adrenaline > ADRA2A
  Target-based classification of drugs > G Protein-coupled receptors > Rhodopsin family > Dopamine > DRD2
  Drugs listed in the Japanese Pharmacopoeia > Chemicals
  Drug metabolizing enzymes and transporters [br08309.html] > Drug metabolizing enzymes
  Pharmacogenomic biomarkers [br08341.html] > Polymorphisms and mutations affecting drug response

Comment
  Diphenylbutylpiperidine derivative
  Same as: C07566
  ATC code: N05AG02
  Product: D00560<US>

Cross-references
  CAS: 2062-78-4
  PubChem: 7847626
  PDB-CCD: 1II[PDBj]
  LigandBox: D00560
  NIKKAJI: J3.698F
